# Ethanolamine-phosphate cytidylyltransferase (gene PCYT2, UniProt Q5EA75, BMDBP00392) (part 1 of 4)

Organism: Bos taurus
Type: enzyme
EC: 2.7.7.14
General function: Cell wall/membrane/envelope biogenesis
Specific function: Plays an important role in the biosynthesis of the phospholipid phosphatidylethanolamine. Catalyzes the formation of CDP-ethanolamine (By similarity).

## Reactions
Cytidine triphosphate + Phosphorylcholine => Pyrophosphate + Citicoline
Cytidine triphosphate + O-Phosphoethanolamine => Pyrophosphate + CDP-Ethanolamine
Phosphorylcholine => Citicoline

## Associated metabolites
O-Phosphoethanolamine; Pyrophosphate; CDP; CDP-Ethanolamine

## Pathways
Phosphatidylcholine Biosynthesis (SMP0072037); Phosphatidylcholine Biosynthesis PC(14:0/14:0) (SMP0080430); Phosphatidylcholine Biosynthesis PC(14:0/14:1(9Z)) (SMP0080431); Phosphatidylcholine Biosynthesis PC(14:0/15:0) (SMP0080432); Phosphatidylcholine Biosynthesis PC(14:0/16:0) (SMP0080433); Phosphatidylcholine Biosynthesis PC(14:0/16:1(9Z)) (SMP0080434); Phosphatidylcholine Biosynthesis PC(14:0/18:0) (SMP0080435); Phosphatidylcholine Biosynthesis PC(14:0/18:1(11Z)) (SMP0080436); Phosphatidylcholine Biosynthesis PC(14:0/18:1(9Z)) (SMP0080437); Phosphatidylcholine Biosynthesis PC(14:0/18:2(9Z,12Z)) (SMP0080438); Phosphatidylcholine Biosynthesis PC(14:0/18:3(6Z,9Z,12Z)) (SMP0080439); Phosphatidylcholine Biosynthesis PC(14:0/18:3(9Z,12Z,15Z)) (SMP0080440); Phosphatidylcholine Biosynthesis PC(14:0/18:4(6Z,9Z,12Z,15Z)) (SMP0080441); Phosphatidylcholine Biosynthesis PC(14:0/20:0) (SMP0080442); Phosphatidylcholine Biosynthesis PC(14:0/20:1(11Z)) (SMP0080443); Phosphatidylcholine Biosynthesis PC(14:0/20:2(11Z,14Z)) (SMP0080444); Phosphatidylcholine Biosynthesis PC(14:0/20:3(5Z,8Z,11Z)) (SMP0080445); Phosphatidylcholine Biosynthesis PC(14:0/20:3(8Z,11Z,14Z)) (SMP0080446); Phosphatidylcholine Biosynthesis PC(14:0/20:4(5Z,8Z,11Z,14Z)) (SMP0080447); Phosphatidylcholine Biosynthesis PC(14:0/20:4(8Z,11Z,14Z,17Z)) (SMP0080448); Phosphatidylcholine Biosynthesis PC(14:0/20:5(5Z,8Z,11Z,14Z,17Z)) (SMP0080449); Phosphatidylcholine Biosynthesis PC(14:0/22:0) (SMP0080450); Phosphatidylcholine Biosynthesis PC(14:0/22:1(13Z)) (SMP0080451); Phosphatidylcholine Biosynthesis PC(14:0/22:2(13Z,16Z)) (SMP0080452); Phosphatidylcholine Biosynthesis PC(14:0/22:4(7Z,10Z,13Z,16Z)) (SMP0080453); Phosphatidylcholine Biosynthesis PC(14:0/22:5(4Z,7Z,10Z,13Z,16Z)) (SMP0080454); Phosphatidylcholine Biosynthesis PC(14:0/22:5(7Z,10Z,13Z,16Z,19Z)) (SMP0080455); Phosphatidylcholine Biosynthesis PC(14:0/22:6(4Z,7Z,10Z,13Z,16Z,19Z)) (SMP0080456); Phosphatidylcholine Biosynthesis PC(14:0/24:0) (SMP0080457); Phosphatidylcholine Biosynthesis PC(14:0/24:1(15Z)) (SMP0080458); Phosphatidylcholine Biosynthesis PC(14:1(9Z)/14:1(9Z)) (SMP0080459); Phosphatidylcholine Biosynthesis PC(14:1(9Z)/15:0) (SMP0080460); Phosphatidylcholine Biosynthesis PC(14:1(9Z)/16:0) (SMP0080461); Phosphatidylcholine Biosynthesis PC(14:1(9Z)/16:1(9Z)) (SMP0080462); Phosphatidylcholine Biosynthesis PC(14:1(9Z)/18:0) (SMP0080463); Phosphatidylcholine Biosynthesis PC(14:1(9Z)/18:1(11Z)) (SMP0080464); Phosphatidylcholine Biosynthesis PC(14:1(9Z)/18:1(9Z)) (SMP0080465); Phosphatidylcholine Biosynthesis PC(14:1(9Z)/18:2(9Z,12Z)) (SMP0080466); Phosphatidylcholine Biosynthesis PC(14:1(9Z)/18:3(6Z,9Z,12Z)) (SMP0080467); Phosphatidylcholine Biosynthesis PC(14:1(9Z)/18:3(9Z,12Z,15Z)) (SMP0080468); Phosphatidylcholine Biosynthesis PC(14:1(9Z)/18:4(6Z,9Z,12Z,15Z)) (SMP0080469); Phosphatidylcholine Biosynthesis PC(14:1(9Z)/20:0) (SMP0080470); Phosphatidylcholine Biosynthesis PC(14:1(9Z)/20:1(11Z)) (SMP0080471); Phosphatidylcholine Biosynthesis PC(14:1(9Z)/20:2(11Z,14Z)) (SMP0080472); Phosphatidylcholine Biosynthesis PC(14:1(9Z)/20:3(5Z,8Z,11Z)) (SMP0080473); Phosphatidylcholine Biosynthesis PC(14:1(9Z)/20:3(8Z,11Z,14Z)) (SMP0080474); Phosphatidylcholine Biosynthesis PC(14:1(9Z)/20:4(5Z,8Z,11Z,14Z)) (SMP0080475); Phosphatidylcholine Biosynthesis PC(14:1(9Z)/20:4(8Z,11Z,14Z,17Z)) (SMP0080476); Phosphatidylcholine Biosynthesis PC(14:1(9Z)/20:5(5Z,8Z,11Z,14Z,17Z)) (SMP0080477); Phosphatidylcholine Biosynthesis PC(14:1(9Z)/22:0) (SMP0080478); Phosphatidylcholine Biosynthesis PC(14:1(9Z)/22:1(13Z)) (SMP0080479); Phosphatidylcholine Biosynthesis PC(14:1(9Z)/22:2(13Z,16Z)) (SMP0080480); Phosphatidylcholine Biosynthesis PC(14:1(9Z)/22:4(7Z,10Z,13Z,16Z)) (SMP0080481); Phosphatidylcholine Biosynthesis PC(14:1(9Z)/22:5(4Z,7Z,10Z,13Z,16Z)) (SMP0080482); Phosphatidylcholine Biosynthesis PC(14:1(9Z)/22:5(7Z,10Z,13Z,16Z,19Z)) (SMP0080483); Phosphatidylcholine Biosynthesis PC(14:1(9Z)/22:6(4Z,7Z,10Z,13Z,16Z,19Z)) (SMP0080484); Phosphatidylcholine Biosynthesis PC(14:1(9Z)/24:0) (SMP0080485); Phosphatidylcholine Biosynthesis PC(14:1(9Z)/24:1(15Z)) (SMP0080486); Phosphatidylcholine Biosynthesis PC(15:0/15:0) (SMP0080487); Phosphatidylcholine Biosynthesis PC(15:0/16:0) (SMP0080488); Phosphatidylcholine Biosynthesis PC(15:0/16:1(9Z)) (SMP0080489); Phosphatidylcholine Biosynthesis PC(15:0/18:0) (SMP0080490); Phosphatidylcholine Biosynthesis PC(15:0/18:1(11Z)) (SMP0080491); Phosphatidylcholine Biosynthesis PC(15:0/18:1(9Z)) (SMP0080492); Phosphatidylcholine Biosynthesis PC(15:0/18:2(9Z,12Z)) (SMP0080493); Phosphatidylcholine Biosynthesis PC(15:0/18:3(6Z,9Z,12Z)) (SMP0080494); Phosphatidylcholine Biosynthesis PC(15:0/18:3(9Z,12Z,15Z)) (SMP0080495); Phosphatidylcholine Biosynthesis PC(15:0/18:4(6Z,9Z,12Z,15Z)) (SMP0080496); Phosphatidylcholine Biosynthesis PC(15:0/20:0) (SMP0080497); Phosphatidylcholine Biosynthesis PC(15:0/20:1(11Z)) (SMP0080498); Phosphatidylcholine Biosynthesis PC(15:0/20:2(11Z,14Z)) (SMP0080499); Phosphatidylcholine Biosynthesis PC(15:0/20:3(5Z,8Z,11Z)) (SMP0080500); Phosphatidylcholine Biosynthesis PC(15:0/20:3(8Z,11Z,14Z)) (SMP0080501); Phosphatidylcholine Biosynthesis PC(15:0/20:4(5Z,8Z,11Z,14Z)) (SMP0080502); Phosphatidylcholine Biosynthesis PC(15:0/20:4(8Z,11Z,14Z,17Z)) (SMP0080503); Phosphatidylcholine Biosynthesis PC(15:0/20:5(5Z,8Z,11Z,14Z,17Z)) (SMP0080504); Phosphatidylcholine Biosynthesis PC(15:0/22:0) (SMP0080505); Phosphatidylcholine Biosynthesis PC(15:0/22:1(13Z)) (SMP0080506); Phosphatidylcholine Biosynthesis PC(15:0/22:2(13Z,16Z)) (SMP0080507); Phosphatidylcholine Biosynthesis PC(15:0/22:4(7Z,10Z,13Z,16Z)) (SMP0080508); Phosphatidylcholine Biosynthesis PC(15:0/22:5(4Z,7Z,10Z,13Z,16Z)) (SMP0080509); Phosphatidylcholine Biosynthesis PC(15:0/22:5(7Z,10Z,13Z,16Z,19Z)) (SMP0080510); Phosphatidylcholine Biosynthesis PC(15:0/22:6(4Z,7Z,10Z,13Z,16Z,19Z)) (SMP0080511); Phosphatidylcholine Biosynthesis PC(15:0/24:0) (SMP0080512); Phosphatidylcholine Biosynthesis PC(15:0/24:1(15Z)) (SMP0080513); Phosphatidylcholine Biosynthesis PC(16:0/16:0) (SMP0080514); Phosphatidylcholine Biosynthesis PC(16:0/16:1(9Z)) (SMP0080515); Phosphatidylcholine Biosynthesis PC(16:0/18:0) (SMP0080516); Phosphatidylcholine Biosynthesis PC(16:0/18:1(11Z)) (SMP0080517); Phosphatidylcholine Biosynthesis PC(16:0/18:1(9Z)) (SMP0080518); Phosphatidylcholine Biosynthesis PC(16:0/18:2(9Z,12Z)) (SMP0080519); Phosphatidylcholine Biosynthesis PC(16:0/18:3(6Z,9Z,12Z)) (SMP0080520); Phosphatidylcholine Biosynthesis PC(16:0/18:3(9Z,12Z,15Z)) (SMP0080521); Phosphatidylcholine Biosynthesis PC(16:0/18:4(6Z,9Z,12Z,15Z)) (SMP0080522); Phosphatidylcholine Biosynthesis PC(16:0/20:0) (SMP0080523); Phosphatidylcholine Biosynthesis PC(16:0/20:1(11Z)) (SMP0080524); Phosphatidylcholine Biosynthesis PC(16:0/20:2(11Z,14Z)) (SMP0080525); Phosphatidylcholine Biosynthesis PC(16:0/20:3(5Z,8Z,11Z)) (SMP0080526); Phosphatidylcholine Biosynthesis PC(16:0/20:3(8Z,11Z,14Z)) (SMP0080527); Phosphatidylcholine Biosynthesis PC(16:0/20:4(5Z,8Z,11Z,14Z)) (SMP0080528); Phosphatidylcholine Biosynthesis PC(16:0/20:4(8Z,11Z,14Z,17Z)) (SMP0080529); Phosphatidylcholine Biosynthesis PC(16:0/20:5(5Z,8Z,11Z,14Z,17Z)) (SMP0080530); Phosphatidylcholine Biosynthesis PC(16:0/22:0) (SMP0080531); Phosphatidylcholine Biosynthesis PC(16:0/22:1(13Z)) (SMP0080532); Phosphatidylcholine Biosynthesis PC(16:0/22:2(13Z,16Z)) (SMP0080533); Phosphatidylcholine Biosynthesis PC(16:0/22:4(7Z,10Z,13Z,16Z)) (SMP0080534); Phosphatidylcholine Biosynthesis PC(16:0/22:5(4Z,7Z,10Z,13Z,16Z)) (SMP0080535); Phosphatidylcholine Biosynthesis PC(16:0/22:5(7Z,10Z,13Z,16Z,19Z)) (SMP0080536); Phosphatidylcholine Biosynthesis PC(16:0/22:6(4Z,7Z,10Z,13Z,16Z,19Z)) (SMP0080537); Phosphatidylcholine Biosynthesis PC(16:0/24:0) (SMP0080538); Phosphatidylcholine Biosynthesis PC(16:0/24:1(15Z)) (SMP0080539); Phosphatidylcholine Biosynthesis PC(16:1(9Z)/16:1(9Z)) (SMP0080540); Phosphatidylcholine Biosynthesis PC(16:1(9Z)/18:0) (SMP0080541); Phosphatidylcholine Biosynthesis PC(16:1(9Z)/18:1(11Z)) (SMP0080542); Phosphatidylcholine Biosynthesis PC(16:1(9Z)/18:1(9Z)) (SMP0080543); Phosphatidylcholine Biosynthesis PC(16:1(9Z)/18:2(9Z,12Z)) (SMP0080544); Phosphatidylcholine Biosynthesis PC(16:1(9Z)/18:3(6Z,9Z,12Z)) (SMP0080545); Phosphatidylcholine Biosynthesis PC(16:1(9Z)/18:3(9Z,12Z,15Z)) (SMP0080546); Phosphatidylcholine Biosynthesis PC(16:1(9Z)/18:4(6Z,9Z,12Z,15Z)) (SMP0080547); Phosphatidylcholine Biosynthesis PC(16:1(9Z)/20:0) (SMP0080548); Phosphatidylcholine Biosynthesis PC(16:1(9Z)/20:1(11Z)) (SMP0080549); Phosphatidylcholine Biosynthesis PC(16:1(9Z)/20:2(11Z,14Z)) (SMP0080550); Phosphatidylcholine Biosynthesis PC(16:1(9Z)/20:3(5Z,8Z,11Z)) (SMP0080551); Phosphatidylcholine Biosynthesis PC(16:1(9Z)/20:3(8Z,11Z,14Z)) (SMP0080552); Phosphatidylcholine Biosynthesis PC(16:1(9Z)/20:4(5Z,8Z,11Z,14Z)) (SMP0080553); Phosphatidylcholine Biosynthesis PC(16:1(9Z)/20:4(8Z,11Z,14Z,17Z)) (SMP0080554); Phosphatidylcholine Biosynthesis PC(16:1(9Z)/20:5(5Z,8Z,11Z,14Z,17Z)) (SMP0080555); Phosphatidylcholine Biosynthesis PC(16:1(9Z)/22:0) (SMP0080556); Phosphatidylcholine Biosynthesis PC(16:1(9Z)/22:1(13Z)) (SMP0080557); Phosphatidylcholine Biosynthesis PC(16:1(9Z)/22:2(13Z,16Z)) (SMP0080558); Phosphatidylcholine Biosynthesis PC(16:1(9Z)/22:4(7Z,10Z,13Z,16Z)) (SMP0080559); Phosphatidylcholine Biosynthesis PC(16:1(9Z)/22:5(4Z,7Z,10Z,13Z,16Z)) (SMP0080560); Phosphatidylcholine Biosynthesis PC(16:1(9Z)/22:5(7Z,10Z,13Z,16Z,19Z)) (SMP0080561); Phosphatidylcholine Biosynthesis PC(16:1(9Z)/22:6(4Z,7Z,10Z,13Z,16Z,19Z)) (SMP0080562); Phosphatidylcholine Biosynthesis PC(16:1(9Z)/24:0) (SMP0080563); Phosphatidylcholine Biosynthesis PC(16:1(9Z)/24:1(15Z)) (SMP0080564); Phosphatidylcholine Biosynthesis PC(18:0/18:0) (SMP0080565); Phosphatidylcholine Biosynthesis PC(18:0/18:1(11Z)) (SMP0080566); Phosphatidylcholine Biosynthesis PC(18:0/18:1(9Z)) (SMP0080567); Phosphatidylcholine Biosynthesis PC(18:0/18:2(9Z,12Z)) (SMP0080568); Phosphatidylcholine Biosynthesis PC(18:0/18:3(6Z,9Z,12Z)) (SMP0080569); Phosphatidylcholine Biosynthesis PC(18:0/18:3(9Z,12Z,15Z)) (SMP0080570); Phosphatidylcholine Biosynthesis PC(18:0/18:4(6Z,9Z,12Z,15Z)) (SMP0080571); Phosphatidylcholine Biosynthesis PC(18:0/20:0) (SMP0080572); Phosphatidylcholine Biosynthesis PC(18:0/20:1(11Z)) (SMP0080573); Phosphatidylcholine Biosynthesis PC(18:0/20:2(11Z,14Z)) (SMP0080574); Phosphatidylcholine Biosynthesis PC(18:0/20:3(5Z,8Z,11Z)) (SMP0080575); Phosphatidylcholine Biosynthesis PC(18:0/20:3(8Z,11Z,14Z)) (SMP0080576); Phosphatidylcholine Biosynthesis PC(18:0/20:4(5Z,8Z,11Z,14Z)) (SMP0080577); Phosphatidylcholine Biosynthesis PC(18:0/20:4(8Z,11Z,14Z,17Z)) (SMP0080578); Phosphatidylcholine Biosynthesis PC(18:0/20:5(5Z,8Z,11Z,14Z,17Z)) (SMP0080579); Phosphatidylcholine Biosynthesis PC(18:0/22:0) (SMP0080580); Phosphatidylcholine Biosynthesis PC(18:0/22:1(13Z)) (SMP0080581); Phosphatidylcholine Biosynthesis PC(18:0/22:2(13Z,16Z)) (SMP0080582); Phosphatidylcholine Biosynthesis PC(18:0/22:4(7Z,10Z,13Z,16Z)) (SMP0080583); Phosphatidylcholine Biosynthesis PC(18:0/22:5(4Z,7Z,10Z,13Z,16Z)) (SMP0080584); Phosphatidylcholine Biosynthesis PC(18:0/22:5(7Z,10Z,13Z,16Z,19Z)) (SMP0080585); Phosphatidylcholine Biosynthesis PC(18:0/22:6(4Z,7Z,10Z,13Z,16Z,19Z)) (SMP0080586); Phosphatidylcholine Biosynthesis PC(18:0/24:0) (SMP0080587); Phosphatidylcholine Biosynthesis PC(18:0/24:1(15Z)) (SMP0080588); Phosphatidylcholine Biosynthesis PC(18:1(11Z)/18:1(11Z)) (SMP0080589); Phosphatidylcholine Biosynthesis PC(18:1(11Z)/18:1(9Z)) (SMP0080590); Phosphatidylcholine Biosynthesis PC(18:1(11Z)/18:2(9Z,12Z)) (SMP0080591); Phosphatidylcholine Biosynthesis PC(18:1(11Z)/18:3(6Z,9Z,12Z)) (SMP0080592); Phosphatidylcholine Biosynthesis PC(18:1(11Z)/18:3(9Z,12Z,15Z)) (SMP0080593); Phosphatidylcholine Biosynthesis PC(18:1(11Z)/18:4(6Z,9Z,12Z,15Z)) (SMP0080594); Phosphatidylcholine Biosynthesis PC(18:1(11Z)/20:0) (SMP0080595); Phosphatidylcholine Biosynthesis PC(18:1(11Z)/20:1(11Z)) (SMP0080596); Phosphatidylcholine Biosynthesis PC(18:1(11Z)/20:2(11Z,14Z)) (SMP0080597); Phosphatidylcholine Biosynthesis PC(18:1(11Z)/20:3(5Z,8Z,11Z)) (SMP0080598); Phosphatidylcholine Biosynthesis PC(18:1(11Z)/20:3(8Z,11Z,14Z)) (SMP0080599); Phosphatidylcholine Biosynthesis PC(18:1(11Z)/20:4(5Z,8Z,11Z,14Z)) (SMP0080600); Phosphatidylcholine Biosynthesis PC(18:1(11Z)/20:4(8Z,11Z,14Z,17Z)) (SMP0080601); Phosphatidylcholine Biosynthesis PC(18:1(11Z)/20:5(5Z,8Z,11Z,14Z,17Z)) (SMP0080602); Phosphatidylcholine Biosynthesis PC(18:1(11Z)/22:0) (SMP0080603); Phosphatidylcholine Biosynthesis PC(18:1(11Z)/22:1(13Z)) (SMP0080604); Phosphatidylcholine Biosynthesis PC(18:1(11Z)/22:2(13Z,16Z)) (SMP0080605); Phosphatidylcholine Biosynthesis PC(18:1(11Z)/22:4(7Z,10Z,13Z,16Z)) (SMP0080606); Phosphatidylcholine Biosynthesis PC(18:1(11Z)/22:5(4Z,7Z,10Z,13Z,16Z)) (SMP0080607); Phosphatidylcholine Biosynthesis PC(18:1(11Z)/22:5(7Z,10Z,13Z,16Z,19Z)) (SMP0080608); Phosphatidylcholine Biosynthesis PC(18:1(11Z)/22:6(4Z,7Z,10Z,13Z,16Z,19Z)) (SMP0080609); Phosphatidylcholine Biosynthesis PC(18:1(11Z)/24:0) (SMP0080610); Phosphatidylcholine Biosynthesis PC(18:1(11Z)/24:1(15Z)) (SMP0080611); Phosphatidylcholine Biosynthesis PC(18:1(9Z)/18:1(9Z)) (SMP0080612); Phosphatidylcholine Biosynthesis PC(18:1(9Z)/18:2(9Z,12Z)) (SMP0080613); Phosphatidylcholine Biosynthesis PC(18:1(9Z)/18:3(6Z,9Z,12Z)) (SMP0080614); Phosphatidylcholine Biosynthesis PC(18:1(9Z)/18:3(9Z,12Z,15Z)) (SMP0080615); Phosphatidylcholine Biosynthesis PC(18:1(9Z)/18:4(6Z,9Z,12Z,15Z)) (SMP0080616); Phosphatidylcholine Biosynthesis PC(18:1(9Z)/20:0) (SMP0080617); Phosphatidylcholine Biosynthesis PC(18:1(9Z)/20:1(11Z)) (SMP0080618); Phosphatidylcholine Biosynthesis PC(18:1(9Z)/20:2(11Z,14Z)) (SMP0080619); Phosphatidylcholine Biosynthesis PC(18:1(9Z)/20:3(5Z,8Z,11Z)) (SMP0080620); Phosphatidylcholine Biosynthesis PC(18:1(9Z)/20:3(8Z,11Z,14Z)) (SMP0080621); Phosphatidylcholine Biosynthesis PC(18:1(9Z)/20:4(5Z,8Z,11Z,14Z)) (SMP0080622); Phosphatidylcholine Biosynthesis PC(18:1(9Z)/20:4(8Z,11Z,14Z,17Z)) (SMP0080623); Phosphatidylcholine Biosynthesis PC(18:1(9Z)/20:5(5Z,8Z,11Z,14Z,17Z)) (SMP0080624); Phosphatidylcholine Biosynthesis PC(18:1(9Z)/22:0) (SMP0080625); Phosphatidylcholine Biosynthesis PC(18:1(9Z)/22:1(13Z)) (SMP0080626); Phosphatidylcholine Biosynthesis PC(18:1(9Z)/22:2(13Z,16Z)) (SMP0080627); Phosphatidylcholine Biosynthesis PC(18:1(9Z)/22:4(7Z,10Z,13Z,16Z)) (SMP0080628); Phosphatidylcholine Biosynthesis PC(18:1(9Z)/22:5(4Z,7Z,10Z,13Z,16Z)) (SMP0080629); Phosphatidylcholine Biosynthesis PC(18:1(9Z)/22:5(7Z,10Z,13Z,16Z,19Z)) (SMP0080630); Phosphatidylcholine Biosynthesis PC(18:1(9Z)/22:6(4Z,7Z,10Z,13Z,16Z,19Z)) (SMP0080631); Phosphatidylcholine Biosynthesis PC(18:1(9Z)/24:0) (SMP0080632); Phosphatidylcholine Biosynthesis PC(18:1(9Z)/24:1(15Z)) (SMP0080633); Phosphatidylcholine Biosynthesis PC(18:2(9Z,12Z)/18:2(9Z,12Z)) (SMP0080634); Phosphatidylcholine Biosynthesis PC(18:2(9Z,12Z)/18:3(6Z,9Z,12Z)) (SMP0080635); Phosphatidylcholine Biosynthesis PC(18:2(9Z,12Z)/18:3(9Z,12Z,15Z)) (SMP0080636); Phosphatidylcholine Biosynthesis PC(18:2(9Z,12Z)/18:4(6Z,9Z,12Z,15Z)) (SMP0080637); Phosphatidylcholine Biosynthesis PC(18:2(9Z,12Z)/20:0) (SMP0080638); Phosphatidylcholine Biosynthesis PC(18:2(9Z,12Z)/20:1(11Z)) (SMP0080639); Phosphatidylcholine Biosynthesis PC(18:2(9Z,12Z)/20:2(11Z,14Z)) (SMP0080640); Phosphatidylcholine Biosynthesis PC(18:2(9Z,12Z)/20:3(5Z,8Z,11Z)) (SMP0080641); Phosphatidylcholine Biosynthesis PC(18:2(9Z,12Z)/20:3(8Z,11Z,14Z)) (SMP0080642); Phosphatidylcholine Biosynthesis PC(18:2(9Z,12Z)/20:4(5Z,8Z,11Z,14Z)) (SMP0080643); Phosphatidylcholine Biosynthesis PC(18:2(9Z,12Z)/20:4(8Z,11Z,14Z,17Z)) (SMP0080644); Phosphatidylcholine Biosynthesis PC(18:2(9Z,12Z)/20:5(5Z,8Z,11Z,14Z,17Z)) (SMP0080645); Phosphatidylcholine Biosynthesis PC(18:2(9Z,12Z)/22:0) (SMP0080646); Phosphatidylcholine Biosynthesis PC(18:2(9Z,12Z)/22:1(13Z)) (SMP0080647); Phosphatidylcholine Biosynthesis PC(18:2(9Z,12Z)/22:2(13Z,16Z)) (SMP0080648); Phosphatidylcholine Biosynthesis PC(18:2(9Z,12Z)/22:4(7Z,10Z,13Z,16Z)) (SMP0080649); Phosphatidylcholine Biosynthesis PC(18:2(9Z,12Z)/22:5(4Z,7Z,10Z,13Z,16Z)) (SMP0080650); Phosphatidylcholine Biosynthesis PC(18:2(9Z,12Z)/22:5(7Z,10Z,13Z,16Z,19Z)) (SMP0080651); Phosphatidylcholine Biosynthesis PC(18:2(9Z,12Z)/22:6(4Z,7Z,10Z,13Z,16Z,19Z)) (SMP0080652); Phosphatidylcholine Biosynthesis PC(18:2(9Z,12Z)/24:0) (SMP0080653); Phosphatidylcholine Biosynthesis PC(18:2(9Z,12Z)/24:1(15Z)) (SMP0080654); Phosphatidylcholine Biosynthesis PC(18:3(6Z,9Z,12Z)/18:3(6Z,9Z,12Z)) (SMP0080655); Phosphatidylcholine Biosynthesis PC(18:3(6Z,9Z,12Z)/18:3(9Z,12Z,15Z)) (SMP0080656); Phosphatidylcholine Biosynthesis PC(18:3(6Z,9Z,12Z)/18:4(6Z,9Z,12Z,15Z)) (SMP0080657); Phosphatidylcholine Biosynthesis PC(18:3(6Z,9Z,12Z)/20:0) (SMP0080658); Phosphatidylcholine Biosynthesis PC(18:3(6Z,9Z,12Z)/20:1(11Z)) (SMP0080659); Phosphatidylcholine Biosynthesis PC(18:3(6Z,9Z,12Z)/20:2(11Z,14Z)) (SMP0080660); Phosphatidylcholine Biosynthesis PC(18:3(6Z,9Z,12Z)/20:3(5Z,8Z,11Z)) (SMP0080661); Phosphatidylcholine Biosynthesis PC(18:3(6Z,9Z,12Z)/20:3(8Z,11Z,14Z)) (SMP0080662); Phosphatidylcholine Biosynthesis PC(18:3(6Z,9Z,12Z)/20:4(5Z,8Z,11Z,14Z)) (SMP0080663); Phosphatidylcholine Biosynthesis PC(18:3(6Z,9Z,12Z)/20:4(8Z,11Z,14Z,17Z)) (SMP0080664); Phosphatidylcholine Biosynthesis PC(18:3(6Z,9Z,12Z)/20:5(5Z,8Z,11Z,14Z,17Z)) (SMP0080665); Phosphatidylcholine Biosynthesis PC(18:3(6Z,9Z,12Z)/22:0) (SMP0080666); Phosphatidylcholine Biosynthesis PC(18:3(6Z,9Z,12Z)/22:1(13Z)) (SMP0080667); Phosphatidylcholine Biosynthesis PC(18:3(6Z,9Z,12Z)/22:2(13Z,16Z)) (SMP0080668); Phosphatidylcholine Biosynthesis PC(18:3(6Z,9Z,12Z)/22:4(7Z,10Z,13Z,16Z)) (SMP0080669); Phosphatidylcholine Biosynthesis PC(18:3(6Z,9Z,12Z)/22:5(4Z,7Z,10Z,13Z,16Z)) (SMP0080670); Phosphatidylcholine Biosynthesis PC(18:3(6Z,9Z,12Z)/22:5(7Z,10Z,13Z,16Z,19Z)) (SMP0080671); Phosphatidylcholine Biosynthesis PC(18:3(6Z,9Z,12Z)/22:6(4Z,7Z,10Z,13Z,16Z,19Z)) (SMP0080672); Phosphatidylcholine Biosynthesis PC(18:3(6Z,9Z,12Z)/24:0) (SMP0080673); Phosphatidylcholine Biosynthesis PC(18:3(6Z,9Z,12Z)/24:1(15Z)) (SMP0080674); Phosphatidylcholine Biosynthesis PC(18:3(9Z,12Z,15Z)/18:3(9Z,12Z,15Z)) (SMP0080675); Phosphatidylcholine Biosynthesis PC(18:3(9Z,12Z,15Z)/18:4(6Z,9Z,12Z,15Z)) (SMP0080676); Phosphatidylcholine Biosynthesis PC(18:3(9Z,12Z,15Z)/20:0) (SMP0080677); Phosphatidylcholine Biosynthesis PC(18:3(9Z,12Z,15Z)/20:1(11Z)) (SMP0080678); Phosphatidylcholine Biosynthesis PC(18:3(9Z,12Z,15Z)/20:2(11Z,14Z)) (SMP0080679); Phosphatidylcholine Biosynthesis PC(18:3(9Z,12Z,15Z)/20:3(5Z,8Z,11Z)) (SMP0080680); Phosphatidylcholine Biosynthesis PC(18:3(9Z,12Z,15Z)/20:3(8Z,11Z,14Z)) (SMP0080681); Phosphatidylcholine Biosynthesis PC(18:3(9Z,12Z,15Z)/20:4(5Z,8Z,11Z,14Z)) (SMP0080682); Phosphatidylcholine Biosynthesis PC(18:3(9Z,12Z,15Z)/20:4(8Z,11Z,14Z,17Z)) (SMP0080683); Phosphatidylcholine Biosynthesis PC(18:3(9Z,12Z,15Z)/20:5(5Z,8Z,11Z,14Z,17Z)) (SMP0080684); Phosphatidylcholine Biosynthesis PC(18:3(9Z,12Z,15Z)/22:0) (SMP0080685); Phosphatidylcholine Biosynthesis PC(18:3(9Z,12Z,15Z)/22:1(13Z)) (SMP0080686); Phosphatidylcholine Biosynthesis PC(18:3(9Z,12Z,15Z)/22:2(13Z,16Z)) (SMP0080687); Phosphatidylcholine Biosynthesis PC(18:3(9Z,12Z,15Z)/22:4(7Z,10Z,13Z,16Z)) (SMP0080688); Phosphatidylcholine Biosynthesis PC(18:3(9Z,12Z,15Z)/22:5(4Z,7Z,10Z,13Z,16Z)) (SMP0080689); Phosphatidylcholine Biosynthesis PC(18:3(9Z,12Z,15Z)/22:5(7Z,10Z,13Z,16Z,19Z)) (SMP0080690); Phosphatidylcholine Biosynthesis PC(18:3(9Z,12Z,15Z)/22:6(4Z,7Z,10Z,13Z,16Z,19Z)) (SMP0080691); Phosphatidylcholine Biosynthesis PC(18:3(9Z,12Z,15Z)/24:0) (SMP0080692); Phosphatidylcholine Biosynthesis PC(18:3(9Z,12Z,15Z)/24:1(15Z)) (SMP0080693); Phosphatidylcholine Biosynthesis PC(18:4(6Z,9Z,12Z,15Z)/18:4(6Z,9Z,12Z,15Z)) (SMP0080694); Phosphatidylcholine Biosynthesis PC(18:4(6Z,9Z,12Z,15Z)/20:0) (SMP0080695); Phosphatidylcholine Biosynthesis PC(18:4(6Z,9Z,12Z,15Z)/20:1(11Z)) (SMP0080696); Phosphatidylcholine Biosynthesis PC(18:4(6Z,9Z,12Z,15Z)/20:2(11Z,14Z)) (SMP0080697); Phosphatidylcholine Biosynthesis PC(18:4(6Z,9Z,12Z,15Z)/20:3(5Z,8Z,11Z)) (SMP0080698); Phosphatidylcholine Biosynthesis PC(18:4(6Z,9Z,12Z,15Z)/20:3(8Z,11Z,14Z)) (SMP0080699); Phosphatidylcholine Biosynthesis PC(18:4(6Z,9Z,12Z,15Z)/20:4(5Z,8Z,11Z,14Z)) (SMP0080700); Phosphatidylcholine Biosynthesis PC(18:4(6Z,9Z,12Z,15Z)/20:4(8Z,11Z,14Z,17Z)) (SMP0080701); Phosphatidylcholine Biosynthesis PC(18:4(6Z,9Z,12Z,15Z)/20:5(5Z,8Z,11Z,14Z,17Z)) (SMP0080702); Phosphatidylcholine Biosynthesis PC(18:4(6Z,9Z,12Z,15Z)/22:0) (SMP0080703); Phosphatidylcholine Biosynthesis PC(18:4(6Z,9Z,12Z,15Z)/22:1(13Z)) (SMP0080704); Phosphatidylcholine Biosynthesis PC(18:4(6Z,9Z,12Z,15Z)/22:2(13Z,16Z)) (SMP0080705); Phosphatidylcholine Biosynthesis PC(18:4(6Z,9Z,12Z,15Z)/22:4(7Z,10Z,13Z,16Z)) (SMP0080706); Phosphatidylcholine Biosynthesis PC(18:4(6Z,9Z,12Z,15Z)/22:5(4Z,7Z,10Z,13Z,16Z)) (SMP0080707); Phosphatidylcholine Biosynthesis PC(18:4(6Z,9Z,12Z,15Z)/22:5(7Z,10Z,13Z,16Z,19Z)) (SMP0080708)